Dihydroneopterin monophosphate (cpd29676) in ModelSEED biochemistry

formula C9H13N5O7P, charge -1

BiGG dhpmp

Formed in:
- H2O + 7,8-Dihydroneopterin 3'-triphosphate <=> PPi + Dihydroneopterin monophosphate (rxn30014)
Consumed in:
- H2O + Dihydroneopterin monophosphate <=> Phosphate + H+ + Dihydroneopterin (rxn30013)